Organism: Bos taurus
Type: enzyme
General function: Carbohydrate transport and metabolism
Specific function: Insulin-regulated facilitative glucose transporter. Binds cytochalasin B in a glucose-inhibitable manner. Seems to be a dual-specific sugar transporter as it is inhibitable by fructose (By similarity).

Associated metabolites:
D-Glucose; Sucrose; D-Fructose

Protein: Solute carrier family 2, facilitated glucose transporter member 8 (gene SLC2A8, UniProt P58354, BMDBP02036)